EC 1.20.1.1: phosphite dehydrogenase

Other names: NAD-dependent phosphite dehydrogenase
Class: Oxidoreductases (EC 1.-.-.-) > Acting on phosphorus or arsenic in donors (EC 1.20.-.-) > With NAD(+) or NADP(+) as acceptor (EC 1.20.1.-)
Reaction catalysed:
- phosphite + NAD(+) + H2O = phosphate + NADH + 3 H(+)
Rhea reactions: phosphite + NAD(+) + H2O = phosphate + NADH + 3 H(+) (RHEA:13173)
Comments:
- The enzyme has been characterized from the bacterium Pseudomonas stutzeri WM88.
- NADP(+) is a poor substitute for NAD(+).

Swiss-Prot proteins (1 in 1 organisms):
- Stutzerimonas stutzeri (Pseudomonas stutzeri): ptxD (O69054)
